EC 1.14.99.53: lytic chitin monoxygenase (BRENDA) (part 2 of 2)

Bissaro, B.; Isaksen, I.; Vaaje-Kolstad, G.; Eijsink, V.; Rohr, A. How a lytic polysaccharide monooxygenase binds crystalline chitin (2018), Biochemistry, 57, 1893-1906 .
Organisms: Serratia marcescens
Protein: gbpA (O83009) (chitinase, cf. EC 3.2.1.14)
Substrates and products: beta-chitin + ascorbate + O2 -> C1-oxidized chitooligosaccharides + dehydroascorbate + H2O; [(1->4)-N-acetyl-beta-D-glucosaminyl]6 is a substrate, but not shorter oligomers; [(1->4)-N-acetyl-beta-D-glucosaminyl]6 + ascorbate + O2 -> [(1->4)-N-acetyl-beta-D-glucosaminyl]3-(1->4)-N-acetyl-2-deoxy-2-amino-D-glucono-1,5-lactone + [(1->4)-N-acetyl-beta-D-glucosaminyl]2 + dehydroascorbate + H2O
Metals and ions: copper
Variants: Y54A (mutation of residue at subsite -4, minimal effect on degradation of beta-chitin, about 20% residual activity with substrate [(1->4)-N-acetyl-beta-D-glucosaminyl]6)
Crystal structure: molecular dynamics interactions between the LPMO and three different surface topologies of crystalline chitin. Most enzyme-substrate interactions involve the polysaccharide chain that is to be cleaved. Enzyme displays a constrained active site geometry as well as a tunnel connecting the bulk solvent to the copper site, through which only small molecules such as H2O, O2, and H2O2 can diffuse. Rearrangement of Cu-coordinating water molecules is necessary when binding the substrate and also provide a rationale for the experimentally observed C1 oxidative regiospecificity
Names used: AA10A; CBP21

Frandsen, K.; Poulsen, J.; Tandrup, T.; Lo Leggio, L. Unliganded and substrate bound structures of the cellooligosaccharide active lytic polysaccharide monooxygenase LsAA9A at low pH (2017), Carbohydr. Res., 448, 187-190 .
Organisms: Panus similis
Protein: LPMO9A (A0A0S2GKZ1)
Crystal structure: crystallization at pH 3.5. Structure shows shows significant disorder of the active site in the absence of substrate ligand
Names used: AA9A

Valenzuela, S.; Ferreres, G.; Margalef, G.; Pastor, F. Fast purification method of functional LPMOs from Streptomyces ambofaciens by affinity adsorption (2017), Carbohydr. Res., 448, 205-211 .
Organisms: Streptomyces ambofaciens
Substrates and products: beta-chitin + ascorbic acid + O2 -> ? + dehydroascorbate + H2O
Subunits: x * 15029, calculated, x * 15000, SDS-PAGE
pI: 4.8 (calculated)
Cloning: expression in Escherichia coli
Purification: simple purification method by affinity adsorption to obtain functional lytic polysaccharide monooxygenases. Purification follows a binding-elution protocol with low-grade polysaccharides including Avicel
Names used: LPMO10B

Courtade, G.; Le, S.; Satrom, G.; Brautaset, T.; Aachmann, F. A novel expression system for lytic polysaccharide monooxygenases (2017), Carbohydr. Res., 448, 212-219 .
Organisms: Serratia marcescens
Application: synthesis (construction of a cassette vector containing the XylS/Pm system that can easily be used for exchanging LPMO coding genes with or without signal sequences. The cassette reliably produces mature (translocated) LPMOs under controlled conditions. The signal sequence of LPMO10A from Serratia marcescens gives highest levels of recombinant protein production and translocation)
Names used: LPMO10A

Forsberg, Z.; Bissaro, B.; Gullesen, J.; Dalhus, B.; Vaaje-Kolstad, G.; Eijsink, V.G.H. Structural determinants of bacterial lytic polysaccharide monooxygenase functionality (2018), J. Biol. Chem., 293, 1397-1412 .
Organisms: Micromonospora aurantiaca, Micromonospora aurantiaca DSM 43813, Streptomyces coelicolor, Streptomyces coelicolor ATCC BAA-471
Protein: D9SZQ3 [Micromonospora aurantiaca, Micromonospora aurantiaca DSM 43813]; SCO0643 (Q9RJC1) [Streptomyces coelicolor, Streptomyces coelicolor ATCC BAA-471]
Substrates and products: chitin + ascorbic acid + O2 -> ? + dehydroascorbate + H2O [Streptomyces coelicolor, Micromonospora aurantiaca, Streptomyces coelicolor ATCC BAA-471, Micromonospora aurantiaca DSM 43813]; phosphoric acid swollen cellulase + ascorbic acid + O2 -> ? + dehydroascorbate + H2O [Streptomyces coelicolor, Micromonospora aurantiaca, Streptomyces coelicolor ATCC BAA-471, Micromonospora aurantiaca DSM 43813]
Metals and ions: Cu2+ [Streptomyces coelicolor]; Cu2+ (the active site in is formed by residues His-37 and His-144 that coordinate the copper atom in a T-shaped geometry) [Micromonospora aurantiaca]
Variants: A148G (mutation leads to loss of C4 oxidation, i.e to the activity of EC 1.14.99.54) [Streptomyces coelicolor]; A148S (mutation leads to loss of C4 oxidation, i.e to the activity of EC 1.14.99.54) [Streptomyces coelicolor]; D140A (mutant shows moderately reduced activity and essentially unchanged oxidative regioselectivity) [Micromonospora aurantiaca]; neither truncation of theLPMO10B family 2 carbohydrate-binding module nor mutations altering access to the solvent-exposed axial copper coordination site significantly change the C1:C4 oxidation ratio [Micromonospora aurantiaca]; N85F (mutation changes the C1:C4 oxidation ratio from 0.9 (for the wild-type) to 5.9) [Micromonospora aurantiaca]; W82Y (mutation changes the C1:C4 oxidation ratio from 0.9 (for the wild-type) to 2.0) [Micromonospora aurantiaca]; W82Y/N85F (mutation changes the C1:C4 oxidation ratio from 0.9 (for the wild-type) to 10.9) [Micromonospora aurantiaca]; W82Y/N85F/Q141W (mutation changes the C1:C4 oxidation ratio from 0.9 (for the wild-type) to 5.1) [Micromonospora aurantiaca]; W82Y/N85F/Y116F (mutation changes the C1:C4 oxidation ratio from 0.9 (for the wild-type) to 14.7) [Micromonospora aurantiaca]; W82Y/N85F/Y116F/Q141W (mutation changes the C1:C4 oxidation ratio from 0.9 (for the wild-type) to 5.8) [Micromonospora aurantiaca]; W88Y/N91F (mutation leads to loss of C4 oxidation, i.e to the activity of EC 1.14.99.54) [Streptomyces coelicolor]; Y116F (no changes in the C1:C4 oxidation ratio) [Micromonospora aurantiaca]
Crystal structure: structure of the catalytic domain, residues 37-230, to 1.08 A resolution. The active site in is formed by residues His-37 and His-144 that coordinate the copper atom in a T-shaped geometry [Streptomyces coelicolor, Micromonospora aurantiaca]
Names used: chitin-binding domain 3 protein [Micromonospora aurantiaca]; LPMO10B [Streptomyces coelicolor, Micromonospora aurantiaca]; Micau_1630 [Micromonospora aurantiaca]; SCO0643 [Streptomyces coelicolor]

Sabbadin, F.; Henrissat, B.; Bruce, N.; McQueen-Mason, S. Lytic polysaccharide monooxygenases as chitin-specific virulence factors in crayfish plague (2021), Biomolecules, 11, 1180.
Organisms: Aphanomyces astaci
Substrates and products: alpha-chitin + gallate + O2 -> chito-oligosaccharide + C1-aldonic acids + ? + H2O; beta-chitin + gallate + O2 -> ? + H2O
Metals and ions: copper (His1 and His96 coordinate the copper cofactor)
Source tissue: mycelium (AaAA15A is the most highly expressed AA15-encoding gene in both sporulating and growing mycelia); zoospore (low expression level of AA15A)
Thermal stability: 49.3 °C (melting temperature, presence of EDTA); 59.2 °C (melting temperature)
Crystal structure: homology modeling reveals the typical central beta-sandwich fold of LPMOs, as well as flexible loops and two stabilizing disulfide bonds. The active site contains the histidine brace, consisting of His1 and His96 coordinating the copper cofactor, and the axial, non-coordinating residue Phe187
Cloning: expression in Escherichia coli
Names used: AA15 lytic polysaccharide monooxygenase; AA15A

Sugimoto, H.; Nakajima, Y.; Motoyama, A.; Katagiri, E.; Watanabe, T.; Suzuki, K. Unfolding of CBP21, a lytic polysaccharide monooxygenase, without dissociation of its copper ion cofactor (2020), Biopolymers, 111, e23339.
Organisms: Serratia marcescens
Protein: gbpA (O83009) (cf. EC 1.14.99.54)
Metals and ions: copper (Cu2+ does not dissociate from the protein molecule during unfolding)
Thermal stability: thermal unfolding of both apo- and holoCBP21 is reversible. ApoCBP21 unfolds in a simple two-state transition manner. The peak temperature of the differential scanning calorimetry curve, tp, for holoCBP21is (74.4°C and that for apoCBP21 is 65.6°C). HoloCBP21 is stabilized by 35 kJ/mol in terms of the Gibbs energy change for unfolding (pH 5.0, 25°C), compared with apoCBP21
Renaturation: thermal unfolding of both apo- and holoCBP21 is reversible
Names used: CBP21; chitin-binding protein 21; GbpA

Li, F.; Liu, Y.; Liu, Y.; Li, Y.; Yu, H. Heterologous expression and characterization of a novel lytic polysaccharide monooxygenase from Natrialbaceae archaeon and its application for chitin biodegradation (2022), Biores. Technol., 354, 127174.
Organisms: Natrialbaceae
Metals and ions: Ca2+ (presence promotes saccharification efficiency of chitin by 36.7%); K+ (presence promotes saccharification efficiency of chitin by 45.9%); Mg2+ (presence promotes saccharification efficiency of chitin by 53.9%); enzyme is highly tolerant and stable in presence of up to 1 M metal ions; Na+ (presence promotes saccharification efficiency of chitin by 22.6%)
pH optimum: 9
Temperature optimum: 40 °C
Stability: exhibits high thermostability and pH stability under alkaline conditions
Names used: LPMO10A

Ma, L.; Liu, Z.; Kong, Z.; Wang, M.; Li, T.; Zhu, H.; Wan, Q.; Liu, D.; Shen, Q. Functional characterization of a novel copper-dependent lytic polysaccharide monooxygenase TgAA11 from Trichoderma guizhouense NJAU 4742 in the oxidative degradation of chitin (2021), Carbohydr. Polym., 258, 117708.
Organisms: Trichoderma guizhouense, Trichoderma guizhouense NJAU 47420
Protein: A0A1T3C909 (cf. EC 1.14.99.54) [Trichoderma guizhouense, Trichoderma guizhouense NJAU 47420]
Substrates and products: alpha-chitin + ascorbate + O2 -> ? + dehydroascorbate + H2O [Trichoderma guizhouense, Trichoderma guizhouense NJAU 47420]; alpha-chitin + gallate + O2 -> ? + H2O [Trichoderma guizhouense, Trichoderma guizhouense NJAU 47420]; beta-chitin + ascorbate + O2 -> ? + dehydroascorbate + H2O [Trichoderma guizhouense, Trichoderma guizhouense NJAU 47420]
Metals and ions: copper (tight binding activity toward Cu2+ , Kd value 0.0048 mM. Residues His1 and His61 directly coordinate the basic copper cofactor in T-shaped geometry) [Trichoderma guizhouense]; no binding activity toward Zn2+ [Trichoderma guizhouense]
Variants: H1A (hydrogen bonds between the copper ion and the predicted active site residues are similar to wild-type) [Trichoderma guizhouense]; H61A (distance between the copper ion and the predicted active site residue are increased) [Trichoderma guizhouense]; Y142A (distance between the copper ion and the predicted active site residue are increased) [Trichoderma guizhouense]
Subunits: x * 55000, SDS-PAGE [Trichoderma guizhouense]
Crystal structure: homology modeling. Residues His1 and His61 directly coordinate the basic copper cofactor in T-shaped geometry. The axial, noncoordinating active site residue is Tyr142 [Trichoderma guizhouense]
Cloning: expression in Escherichia coli [Trichoderma guizhouense]
Names used: AA11 [Trichoderma guizhouense]

Wang, D.; Li, J.; Salazar-Alvarez, G.; McKee, L.; Srivastava, V.; Sellberg, J.; Bulone, V.; Hsieh, Y. Production of functionalised chitins assisted by fungal lytic polysaccharide monooxygenase (2018), Green Chem., 20, 2091-2100.
Organisms: Fusarium fujikuroi, Fusarium fujikuroi CBS 195.34
Protein: FFUJ_13282 (S0DX13) [Fusarium fujikuroi, Fusarium fujikuroi CBS 195.34]
Substrates and products: alpha-chitin + acceptor + O2 -> oligosaccharide aldonic acids + reduced acceptor + H2O [Fusarium fujikuroi, Fusarium fujikuroi CBS 195.34]; beta-chitin + acceptor + O2 -> oligosaccharide aldonic acids + reduced acceptor + H2O [Fusarium fujikuroi, Fusarium fujikuroi CBS 195.34]
Function: physiological function (member of lytic polysaccharide monooxygenase family AA11) [Fusarium fujikuroi]
Application: degradation (under optimised conditions, AA11 introduces 35 nmol of carboxylate moieties per milligram of alpha-chitin. AA11 accepts lobster shells as substrate. The use of ethyl(hydroxyimino)cyanoacetate (Oxyma) assisted click chemistry allows the rapid modification of the surface of AA11-oxidized chitins, with a fluorescent probe, a peptide, and gold nanoparticles) [Fusarium fujikuroi]
Names used: AA11 [Fusarium fujikuroi]; CCT67099 [Fusarium fujikuroi]

Qu, M.; Guo, X.; Kong, L.; Hou, L.; Yang, Q. A midgut-specific lytic polysaccharide monooxygenase of Locusta migratoria is indispensable for the deconstruction of the peritrophic matrix (2022), Insect Sci., 29, 1287-1298.
Organisms: Locusta migratoria
Function: physiological function (downregulation of LPMO15-3 expression at the 4th or 5th instar nymph stage severely decreases the survival rate and results in lethal phenotypes. The deficient individuals exhibit incompletely digested peritrophic matrix)
Source tissue: midgut
Names used: LPMO15-3

Sato, K.; Chiba, D.; Yoshida, S.; Takahashi, M.; Totani, K.; Shida, Y.; Ogasawara, W.; Nakagawa, Y.S. Functional analysis of a novel lytic polysaccharide monooxygenase from Streptomyces griseus on cellulose and chitin (2020), Int. J. Biol. Macromol., 164, 2085-2091.
Organisms: Streptomyces griseus subsp. griseus, Streptomyces griseus subsp. griseus JCM 4626
Protein: SGR_199 (B1VNK5) (cf. EC 1.14.99.54) [Streptomyces griseus subsp. griseus, Streptomyces griseus subsp. griseus JCM 4626]
Substrates and products: beta-chitin + acceptor + O2 -> chito-oligosaccharide aldonic acids + reduced acceptor + H2O [Streptomyces griseus subsp. griseus, Streptomyces griseus subsp. griseus JCM 4626]
Function: physiological function (enzyme produces oxidized cello-oligosaccharides from cellulose and boosts cellulose degradation by cellulases. The binding ability of LPMO10A depends on carbohydrate binding module CBM2) [Streptomyces griseus subsp. griseus]
Names used: LPMO10A [Streptomyces griseus subsp. griseus]; SGR_199 [Streptomyces griseus subsp. griseus]

Jensen, M.S.; Klinkenberg, G.; Bissaro, B.; Chylenski, P.; Vaaje-Kolstad, G.; Kvitvang, H.F.; Naerdal, G.K.; Sletta, H.; Forsberg, Z.; Eijsink, V.G.H. Engineering chitinolytic activity into a cellulose-active lytic polysaccharide monooxygenase provides insights into substrate specificity (2019), J. Biol. Chem., 294, 19349-19364.
Organisms: Streptomyces coelicolor
Protein: V5N5H9
Variants: N80D/F82A/Y111F/W141Q (mutations of the substrate-binding surface, decreases thermal stability. Mutant is exclusively C1-oxidizing and displays activity on chitin and cellulose)
Thermal stability: 64.1 °C (wild-type, melting point)
Names used: CelS2; LPMO10C

Madland, E.; Forsberg, Z.; Wang, Y.; Lindorff-Larsen, K.; Niebisch, A.; Modregger, J.; Eijsink, V.G.H.; Aachmann, F.L.; Courtade, G. Structural and functional variation of chitin-binding domains of a lytic polysaccharide monooxygenase from Cellvibrio japonicus (2021), J. Biol. Chem., 297, 101084.
Organisms: Cellvibrio japonicus, Cellvibrio japonicus Ueda107
Protein: cbp33A (B3PJ79) [Cellvibrio japonicus, Cellvibrio japonicus Ueda107]
Function: metabolism (enzyme has two carbohydrate-binding modules, CBM5 and CBM73. Both CBMs bind crystalline chitin with Kd values in the micromolar range, CBM73 has higher affinity for chitin than CjCBM5. CBM5 binds soluble chitohexaose, whereas no binding of CBM73 chitohexaose is detected. In CBM5, conserved aromatic amino acids involved in substrate binding residues show a linear arrangement that seems compatible with the experimentally observed affinity for single chitin chains. The arrangement of these residues in CBM73 suggests a wider binding surface that may interact with several chitin chains) [Cellvibrio japonicus]

Stopamo, F.; Rohr, A.; Mekasha, S.; Petrovi, D.; Varnai, A.; Eijsink, V. Characterization of a lytic polysaccharide monooxygenase from Aspergillus fumigatus shows functional variation among family AA11 fungal LPMOs (2021), J. Biol. Chem., 297, 101421.
Organisms: Aspergillus fumigatus, Aspergillus fumigatus ATCC MYA-4609
Protein: AA11A (Q4WF00) [Aspergillus fumigatus, Aspergillus fumigatus ATCC MYA-4609]
Substrates and products: alpha-chitin + gallate + O2 -> chito-oligosaccharide C1-aldonic acids + dehydroascorbate + H2O [Aspergillus fumigatus, Aspergillus fumigatus ATCC MYA-4609]; beta-chitin + ascorbate + O2 -> ? + dehydroascorbate + H2O [Aspergillus fumigatus, Aspergillus fumigatus ATCC MYA-4609]; presence of ascorbate is required. No substrates: phosphoric acid-swollen cellulose, avicel, tamarind xyloglucan, birchwood xylan, beechwood xylan, acetyl glucuronoxylan from aspen, ivory nut mannan, acetylated konjac glucomannan, potato starch, heparin, hyaluronic acid, and chitosan [Aspergillus fumigatus, Aspergillus fumigatus ATCC MYA-4609]
Activators (+): H2O2 (catalytic activity of AA11A on chitin increases in presence of H2O2) [Aspergillus fumigatus]
Post-translational modification: glycoprotein (sequence contains a possible N-glycosylation site, at Asn62. Treatment with endo-beta-N-acetylglucosaminidase leads to a mass reduction to 22 kDA) [Aspergillus fumigatus]
Subunits: x * 30000, SDS-PAGE, x * 21750, calculated from sequence [Aspergillus fumigatus]
Temperature optimum: 30 °C (assay at) [Aspergillus fumigatus]
Crystal structure: structure shows a substrate-binding surface with features similar to known chitin-active LPMOs and the absence of a carbohydrate-binding module [Aspergillus fumigatus]
Cloning: expression in Pichia pastoris [Aspergillus fumigatus]
Purification: recombinant protein [Aspergillus fumigatus]

Arora, R.; Bharval, P.; Sarswati, S.; Sen, T.; Yennamalli, R. Structural dynamics of lytic polysaccharide monoxygenases reveals a highly flexible substrate binding region (2019), J. Mol. Graph. Model., 88, 1-10.
Organisms: Bacteria
Function: metabolism (role of LPMO's structural dynamics during polysaccharide degradation, comparison of multiple LPMO structures. The substrate binding region is highly flexible with significant and sustained micro-scale level conformational changes.The loops on the binding side of the substrate are most mobile, in concert with the dynamic modes influencing the motions during binding. There are dynamic differences between families AA9, AA10, AA11, and AA13 that consist of more than one structure. The patterns of motion in the loop regions among the AA9 structures are distinct from those in the AA10 structures)

Polonio, A.; Fernandez-Ortuno, D.; de Vicente, A.; Perez-Garcia, A. A haustorial-expressed lytic polysaccharide monooxygenase from the cucurbit powdery mildew pathogen Podosphaera xanthii contributes to the suppression of chitin-triggered immunity (2021), Mol. Plant Pathol., 22, 580-601.
Organisms: Podosphaera xanthii
Protein: A0A8E4PV92 (cf. EC 1.14.99.54)
Substrates and products: chitin + ascorbate + O2 -> chito-oligosaccharide + dehydroascorbate + H2O
Expression: during the course of melon infection, host and pathogen genes present similar expression patterns. Host endochitinases and LPMO1 are coexpressed during the first stages of expression
Crystal structure: homology modeling and molecular docking, a binding site for the chitin heptamer exists near the histidine brace active site
Cloning: expression in Escherichia coli
Purification: recombinant His-tagged protein
Names used: LPMO1; PHEC27213

Kont, R.; Bissaro, B.; Eijsink, V.; Vaeljamaee, P. Kinetic insights into the peroxygenase activity of cellulose-active lytic polysaccharide monooxygenases (LPMOs) (2020), Nat. Commun., 11, 5786.
Organisms: Serratia marcescens, Streptomyces coelicolor
Substrates and products: cellulose + ascorbate + O2 -> ? + dehydroascorbate + H2O [Streptomyces coelicolor]; chitin + ascorbate + O2 -> C1-oxidized chito-oligosaccharides + dehydroascorbate + H2O [Serratia marcescens]; enzyme additionally shows peroxigenase activity. The peroxygenase reaction is faster than the monooxygenase reaction [Serratia marcescens, Streptomyces coelicolor]
Application: analysis (method to kinetically assess the cellulolytic peroxygenase reaction using competition between well characterized reference enzymes and LPMOs for the H2O2 cosubstrate. LPMOs of both bacterial and fungal origin showed high peroxygenase efficiencies, with kcat/KmH2O2 values in the order of 100-1000 mM/s) [Serratia marcescens, Streptomyces coelicolor]
Names used: AA10A [Serratia marcescens]; AA10C [Streptomyces coelicolor]; CelS2 [Streptomyces coelicolor]

Askarian, F.; Uchiyama, S.; Masson, H.; Sorensen, H.; Golten, O.; Bunaes, A.; Mekasha, S.; Rohr, A.; Kommedal, E.; Ludviksen, J.; Arntzen, M.; Schmidt, B.; Zurich, R.; van Sorge, N.; Eijsink, V.; Krengel, U.; Mollnes, T.; Lewis, N.; Nizet, V.; Vaaje-Kol, G. The lytic polysaccharide monooxygenase CbpD promotes Pseudomonas aeruginosa virulence in systemic infection (2021), Nat. Commun., 12, 1230.
Organisms: Pseudomonas aeruginosa, Pseudomonas aeruginosa DSM 22644
Protein: cbpD (Q9I589) [Pseudomonas aeruginosa, Pseudomonas aeruginosa DSM 22644]
Metals and ions: copper [Pseudomonas aeruginosa]
Activators (+): azurin (1 microM azurin activates 1 microM copper-free CbpD, which otherwise is inactive) [Pseudomonas aeruginosa]; pyocyanin (boosts CbpD activity towards beta-chitin, with rapid inactivation abocve 1 M) [Pseudomonas aeruginosa]
Function: physiological function (deletion of cbpD renders Pseudomonas aeruginosa unable to establish a lethal systemic infection, associated with enhanced bacterial clearance in vivo. CbpD-dependent survival of the wild-type bacterium is not attributable to dampening of pro-inflammatory responses by CbpD ex vivo or in vivo. CbpD attenuates the terminal complement cascade in human serum. Catalytic activity is crucial for virulence function. The lack of the enzyme result in substantial reorganization of the bacterial and host proteomes) [Pseudomonas aeruginosa]
Crystal structure: homology modeling, CbpD is a monomeric tri-modular enzyme with flexible linkers [Pseudomonas aeruginosa]
Names used: CbpD [Pseudomonas aeruginosa]

Courtade, G.; Ciano, L.; Paradisi, A.; Lindley, P.J.; Forsberg, Z.; Sorlie, M.; Wimmer, R.; Davies, G.J.; Eijsink, V.G.H.; Walton, P.H.; Aachmann, F.L. Mechanistic basis of substrate-O2 coupling within a chitin-active lytic polysaccharide monooxygenase An integrated NMR/EPR study (2020), Proc. Natl. Acad. Sci. USA, 117, 19178-19189.
Organisms: Bacillus licheniformis, Bacillus licheniformis DSM 13
Protein: chbB (Q62YN7) [Bacillus licheniformis, Bacillus licheniformis DSM 13]
Crystal structure: solution-phase structure of apo-LPMO10A and of Cu(I)-LPMO10A. The presence of the metal has minimal effects on the overall protein structure. Large changes in the Cu(II) spin-Hamiltonian parameters are induced upon binding of the substrate. Changes arise from a rearrangement of the copper coordination sphere from a five-coordinate distorted square pyramid to a four-coordinate near-square planar [Bacillus licheniformis]
Names used: LPMO10A [Bacillus licheniformis]

Franco Cairo, J.; Almeida, D.; Damasio, A.; Garcia, W.; Squina, F. The periplasmic expression and purification of AA15 lytic polysaccharide monooxygenases from insect species in Escherichia coli (2022), Protein Expr. Purif., 190, 105994.
Organisms: Arthropoda
Purification: protocol for cloning, expression and purification of lytic cellulose monooxygenase (EC 1.14.99.54) and lytic chitin monooxygenase (EC 1.14.99.53), especially from termites, silkworm and honeybee